Glutamate metabolism in Geobacter sulfurreducens PCA
Subsystem of Published model iJS747, a genome-scale metabolic model of Geobacter sulfurreducens PCA. It holds 4 reactions and 7 genes.
The model file names no subsystems; reactions are grouped by the subsystem or pathway that their identifiers have in BiGG, VMH, KEGG or MetaCyc, so a group may be only a fragment of its pathway.

reaction | equation | compartment | EC | gene rule | PMID
glutamine synthetase | atp + glu-L + nh4 → adp + gln-L + h + pi | cytoplasm | 6.3.1.2 | GSU1835 | -
glutaminase | gln-L + h2o → glu-L + nh4 | cytoplasm | 1.4.1.13, 1.4.7.1, 3.5.1.2 | GSU0936 | -
glutamate dehydrogenase (NADP) | glu-L + h2o + nadp ⇌ akg + h + nadph + nh4 | cytoplasm | 1.4.1.13, 1.4.1.3, 1.4.1.4 | GSU1305 | -
glutamate synthase (NADH2) | akg + gln-L + h + nadh → 2 glu-L + nad | cytoplasm | 1.4.1.14 | GSU1237 and GSU1236 and GSU1238 and GSU1239 | -